probable chemotaxis transducer probable (methyl-accepting chemotaxis) protein (PA1251)

Organism: Pseudomonas aeruginosa PAO1
Location: Cytoplasmic Membrane
General function: signal transduction, chemotaxis
Specific function: signal transducer activity